CHEK1 (Homo sapiens): relations recorded in HumanCyc
The pairs below are inferred automatically from reactions and complexes. Any citations are for those, not for the pair itself.

CHEK1 catalyses a step that follows the step catalysed by OGA [PMID 11788610].